A KEGG ortholog group

[Reactions catalysed]
  IMP + H2O <=> 1-(5'-Phosphoribosyl)-5-formamido-4-imidazolecarboxamide (R01127)
  10-Formyltetrahydrofolate + 1-(5'-Phosphoribosyl)-5-amino-4-imidazolecarboxamide <=> Tetrahydrofolate + 1-(5'-Phosphoribosyl)-5-formamido-4-imidazolecarboxamide (R04560)

[Pathways]
  Purine metabolism (map00230)
  One carbon pool by folate (map00670)
  Metabolic pathways (map01100)
  Biosynthesis of secondary metabolites (map01110)
  Antifolate resistance (map01523)

[Modules]
  De novo purine biosynthesis, PRPP + glutamine => IMP (M00048)

[Diseases]
  AICA-ribosiduria (H00966)

[Functional classification]
  KEGG Orthology (KO) > Brite Hierarchies > Protein families: signaling and cellular processes > Exosome
  Enzymes > 2. Transferases > 2.1  Transferring one-carbon groups > 2.1.2  Hydroxymethyl-, formyl- and related transferases > 2.1.2.3  phosphoribosylaminoimidazolecarboxamide formyltransferase
  Enzymes > 3. Hydrolases > 3.5  Acting on carbon-nitrogen bonds, other than peptide bonds > 3.5.4  In cyclic amidines > 3.5.4.10  IMP cyclohydrolase
  Exosome > Exosomal proteins > Exosomal proteins of other body fluids (saliva and urine)

Name of this ortholog: phosphoribosylaminoimidazolecarboxamide formyltransferase / IMP cyclohydrolase
KEGG ortholog K00602
Symbol: purH
EC: 2.1.2.3, 3.5.4.10

[Genes in model organisms]
  Homo sapiens (human): ATIC
  Mus musculus (house mouse): Atic
  Drosophila melanogaster (fruit fly): CG11089
  Caenorhabditis elegans (nematode): atic-1
  Saccharomyces cerevisiae (budding yeast): ADE16, ADE17
  Arabidopsis thaliana (thale cress): AT2G35040
  Escherichia coli K-12 MG1655: purH
  Bacillus subtilis subsp. subtilis 168: purH
  Rattus norvegicus (rat): Atic
  Danio rerio (zebrafish): atic
  Schizosaccharomyces pombe (fission yeast): ade10
  Oryza sativa japonica (Japanese rice): 4344931
  Mycobacterium tuberculosis H37Rv: purH
  Pseudomonas aeruginosa PAO1: purH
  Synechocystis sp. PCC 6803: purH

[Cross-references]
  COG: COG0138
  GO: 0004643 0003937

[References]
  Yamauchi M et al. Isolation of human purH gene expressed in the rodent transformant cells by subtractive enrichment of 3'-untranslated region of human transcript. DNA Res 2:269-75 (1995) PMID:8867801
  Flannigan KA et al. Purine biosynthesis in Escherichia coli K12: structure and DNA sequence studies of the purHD locus. Mol Microbiol 4:381-92 (1990) PMID:2192230
